Organism: Mus musculus
Source: miRTarBase
Content: experimentally tested microRNA to target interactions; genes are those of the organism named

Weak evidence from HITS-CLIP聽, PMID 24038734 (1):
- H6pd (hexose-6-phosphate dehydrogenase (glucose 1-dehydrogenase))

microRNA: hsa-miR-548aq-3p
